MNXR114402: 5-phospho-alpha-D-ribose-1-diphosphate:4-hydroxybenzoate 5-phospho-beta-D-ribofuranosyltransferase (decarboxylating)

Reaction: 5-phospho-alpha-D-ribose 1-diphosphate (MNXM1104453) + 4-hydroxybenzoate (MNXM164) + H(+) (MNXM1) = diphosphate (MNXM11) + CO2 (MNXM13) + 4-(beta-D-ribofuranosyl)phenol 5'-phosphate (MNXM147814)
Mass and charge balanced.
EC numbers: 2.4.2.54 (beta-ribofuranosylphenol 5'-phosphate synthase)

The same reaction in each source database:
- KEGG R11102 (5-phospho-alpha-D-ribose-1-diphosphate:4-hydroxybenzoate 5-phospho-beta-D-ribofuranosyltransferase (decarboxylating)): 5-Phospho-alpha-D-ribose 1-diphosphate + 4-Hydroxybenzoate <=> 4-(beta-D-Ribofuranosyl)phenol 5'-phosphate + CO2 + Diphosphate
- MetaCyc RXN-8124 (beta-ribofuranosylaminobenzene-5'-phosphate synthase): 4-hydroxybenzoate + 5-phospho-alpha-D-ribose 1-diphosphate + H+ => 4-(beta-D-ribofuranosyl)hydroxybenzene 5'-phosphate + CO2 + diphosphate
- Rhea 48556: 5-phospho-alpha-D-ribose 1-diphosphate + 4-hydroxybenzoate + H(+) = 4-(beta-D-ribofuranosyl)phenol 5'-phosphate + CO2 + diphosphate
- ModelSEED rxn42137 (beta-ribofuranosylaminobenzene-5'-phosphate synthase): PRPP + 4-Hydroxybenzoate = CO2 + PPi + 4-(beta-D-ribofuranosyl)hydroxybenzene 5'-phosphate
